# Cinnarizine H1-Antihistamine Blood Vessel Constriction Action Pathway (SMP0174985, PW176672)

Organism: Homo sapiens
Category: Metabolite Pathway / Drug Action

## Description
Cinnarizine is an anti-histaminic drug. H1-antihistamines interfere with the agonist action of histamine at the H1 receptor and are administered to attenuate inflammatory process in order to treat conditions such as allergic rhinitis, allergic conjunctivitis, and urticaria. H1-antihistamines act on H1 receptors in T-cells to inhibit the immune response, in blood vessels to constrict dilated blood vessels, and in smooth muscles of lungs and intestines to relax those muscles. Allergies causes blood vessel dilation which causes swelling (edema) and fluid leakage. Cinnarizine inhibits the H1 histamine receptor on blood vessel endothelial cells. This normally activates the Gq signalling cascade which activates phospholipase C which catalyzes the production of Inositol 1,4,5-trisphosphate (IP3) and Diacylglycerol (DAG). Because of the inhibition, IP3 doesn't activate the release of calcium from the sarcoplasmic reticulum, and DAG doesn't activate the release of calcium into the cytosol of the endothelial cell. This causes a low concentration of calcium in the cytosol, and it, therefore, cannot bind to calmodulin. Calcium bound calmodulin is required for the activation of the calmodulin-binding domain of nitric oxide synthase. The inhibition of nitric oxide synthesis prevents the activation of myosin light chain phosphatase. This causes an accumulation of myosin light chain-phosphate which causes the muscle to contract and the blood vessel to constrict, decreasing the swelling and fluid leakage from the blood vessels caused by allergens.

## Proteins
Protein kinase C alpha type (PRKCA, P17252); Histamine H1 receptor (HRH1, P35367); Nitric oxide synthase, endothelial (NOS3, P29474); Voltage-dependent P/Q-type calcium channel subunit alpha-1A (CACNA1A, O00555); Voltage-dependent L-type calcium channel subunit beta-1 (CACNB1, Q02641); Voltage-dependent calcium channel subunit alpha-2/delta-2 (CACNA2D2, Q9NY47); Inositol 1,4,5-trisphosphate receptor type 1 (ITPR1, Q14643); Myosin light chain 3 (MYL3, P08590); Calmodulin-1 (CALM1, P0DP23); Myosin light chain kinase, smooth muscle (MYLK, Q15746); Phospholipase; Calmodulin

## Genes in the diagram
GNAQ, PLCB1, PPP1CB

## Compounds and other labels in the diagram
Activation; Calcium; Cinnarizine; Citrulline; diacylglycerol; FAD; Flavin Mononucleotide; Histamine; Hydrogen Ion; Inhibition; Inositol 1,4,5-trisphosphate; L-Arginine; Magnesium; Manganese; NADP; NADPH; Nitric oxide; Oxygen; Phosphatidylinositol 4,5-bisphosphate; Protein; Tetrahydrobiopterin; Water

## References
PMID 22035879, PMID 7913608, PMID 2174351, PMID 26499181, PMID 11752352, PMID 2890562, PMID 6701456, PMID 6387510, PMID 1678430, PMID 6449094, PMID 29126136, PMID 6385987, PMID 7925473, PMID 12508121, PMID 3417683, PMID 3357795, PMID 2789520